Pathway figure: Conceptual model of D
Paper: Response of Desulfovibrio vulgaris to Alkaline Stress   . Sergey Stolyar, et al. J Bacteriol. 2007 Dec;189(24):8944-8952. PMC2168612, FIG. 5
Automatic matches of the figure's words to Homo sapiens gene names (unchecked): ATP5IF1, WDTC1, MT-ATP6, BRD2, ATP5F1E, ATP4B, MT-ATP8

Caption: Conceptual model of D. vulgaris response to high pH stress. The arrows next to protein, enzyme, and pathway names indicate changes in the corresponding gene expression.
